# Rho guanine nucleotide exchange factor 6 (gene ARHGEF6, UniProt Q15052, HMDBP11457); also called Alpha-Pix, COOL-2, PAK-interacting exchange factor alpha, Rac/Cdc42 guanine nucleotide exchange factor 6

Organism: Homo sapiens
General function: Involved in Rho guanyl-nucleotide exchange factor activity
Specific function: Acts as a RAC1 guanine nucleotide exchange factor (GEF)
Domains: PH (PF00169), SH3_2 (PF07653), RhoGEF (PF00621), CH (PF00307)

## Associated metabolites
Guanosine triphosphate; Guanosine diphosphate; Guanosine monophosphate

## Gene Ontology
Component: cell part; intracellular
Function: rho guanyl-nucleotide exchange factor activity; ras guanyl-nucleotide exchange factor activity; small gtpase regulator activity; gtpase regulator activity; nucleoside-triphosphatase regulator activity; enzyme regulator activity
Process: regulation of cellular process; regulation of cell communication; regulation of signal transduction; regulation of small gtpase mediated signal transduction; regulation of biological process; biological regulation; regulation of ras protein signal transduction; regulation of rho protein signal transduction

## References
PMID 14702039, PMID 15489334, PMID 19608861, PMID 18669648, PMID 19690332, PMID 19369195, PMID 15302935, PMID 17081983, PMID 19413330, PMID 15772651, PMID 16964243, PMID 17974005, PMID 18220336, PMID 16094384, PMID 7584026, PMID 11017088, PMID 11337747